enabled by CHL1 Scer
GO-CAM causal activity model. Organism: Saccharomyces cerevisiae S288C.

Activities:
1. activity of CHL1 [mutant phenotype: PMID 34493312]
   is causally upstream of or within step 2 (mitotic G1 DNA damage checkpoint signaling) [mutant phenotype: PMID 34493312]
2. mitotic G1 DNA damage checkpoint signaling
   occurs in: nucleus [PMID 10931920, PMID 15020404]

Gene products: CHL1